Pathway figure: Diagram of bioenergetics pathways in sperm
Paper: Sperm Bioenergetics in a Nutshell. P.E. Visconti. Biol Reprod. 2012 Sep;87(3):72. PMC3464909, F1

Caption: Diagram of bioenergetics pathways in sperm. A) Mouse sperm was stained with anti-tubulin antibody (red), MitoTracker and peanut agglutinin (PNA) (green), and Hoechst (blue). Because of the strong MitoTracker signal in the midpiece, the tubulin was only observed in the principal piece. Original magnification ×60. B) Glycolysis. It is well established that all the enzymes for this process are found in the sperm principal piece. Interestingly, most of the steps in this process are catalyzed by sperm-specific isoforms of the respective proteins. During glycolysis, glucose is oxidized to pyruvate with a final net gain of 2 ATP and 1 e− in the form of NADH. Fructose enters the glycolytic pathway after phosphorylation by hexokinase (HK) or, alternatively, through the Hers pathway initiated by fructokinase. Alpha-chlorohydrin has been shown to block sperm glycolysis []. The final product of glycolysis is pyruvate, which is used to regenerate NAD+ from NADH in a coupled reaction in which this metabolite is converted into lactate by LDH. The NAD+ regeneration is essential for continuing glycolysis. Note that in the upper section of A, the alternative use of glucose by the first enzyme of the pentose phosphate pathway is presented. Glucose is oxidized to 6-phosphoglucono-δ-lactone with reduction of NADP+ to NADPH. In turn, NADPH can be used by glutathionereductase (GluR) to form GSH, and in the presence of glutathione peroxidase, GSH can reduce H2O2 and block oxidative damage of lipids, DNA, and proteins. C) Citric acid cycle. Pyruvate can enter the mitochondria through specific transporters. Once in the mitochondria, it can be oxidized to acetyl-coenzyme A (CoA) and CO2. Acetyl-CoA then enters the citric acid cycle, which generates one high-energy bond in the form of GTP, four reduced compounds (3 NADH and 1 FADH2), to be used in the oxidative phosphorylation process taking place also in the mitochondria. The ketone body hydroxybutyrate can originate two acetyl-CoA molecules through a series of intermediate reactions. Regarding citrate, when it is obtained from oxaloacetate inside the mitochondria as part of the citric acid cycle, exogenous citrate (in green) cannot permeate the inner mitochondrial membrane. Thus, before entering the cycle, it should be first converted to malate and to pyruvate by a series of enzymes with the use of ATP. In addition, citrate is an allosteric inhibitor of glycolysis at the level of PFK enzyme (see A). The electrons conserved in NADH and FADH2 are then used to reduce oxygen in the oxidative phosphorylation process. D) Oxidative phosphorylation. Through a series of redox reactions catalyzed by protein complexes (I–IV), NADH is used to donate electrons to oxygen. For each pair of electrons transferred to O2, 10 H+ are pumped out through the inner mitochondrial membrane. The H+ gradient formed favors reuptake of H+ through the ATP synthase complex, which uses the proton-motive energy to generate ATP. Certain conditions and reagents can uncouple oxygen reduction from ATP synthesis. For example, the electron gradient can be dissipated through UCPs, as in brown adipose tissue. Also, weak acids such as CCCP can readily enter the inner mitochondrial membrane in the protonated form and collapse the H+ gradient blocking the production of ATP. For more information on the pathways, see Nelson and Cox []. α-chl, α-chlorohydrin; ALDO, aldolase; ATPSyn, ATP synthase; ENO, enolase; F1PA, fructose 1-phosphate aldolase; FK, fructokinase; G3PDH, glyceraldehyde 3-phosphate dehydrogenase; GluPx, glutathion peroxidase; PFK, phosphofructokinase; PGI, phosphoglucose isomerase; PGK, phosphoglycerate kinase; PGM, phosphoglyceromutase; PK, pyruvate kinase; TK, triose kinase; TPI, triose phosphate isomerase.
